Target: ATF3
Organism: Homo sapiens
Identifier: P18847
Protein name: Cyclic AMP-dependent transcription factor ATF-3

Regulation collected from pathway and interaction resources:
1. JUN (Transcription factor Jun) activates ATF3 [BioGRID, DIP, HINT, HPRD, IntAct, Lit-BM-17, SPIKE, Wang; PMID 14667575, 20304822, 1827203, 10327051, 20102225, 25609649, 26496610, 35271311, 8649793, 23661758, 8622660]
2. TP53 (Cellular tumor antigen p53) activates ATF3 [HINT, HPRD, Lit-BM-17, SPIKE, Wang; PMID 11792711, 15933712, 24554706, 31796886, 16169070, 18431400, 16713569]
3. ATF2 (Cyclic AMP-dependent transcription factor ATF-2) activates ATF3 [HINT, IntAct, Lit-BM-17, SPIKE, Wang; PMID 20102225, 20211142, 23661758, 12833146]
4. FOXL2 (Forkhead box protein L2) activates ATF3 [SPIKE; PMID 17360647, 19010791]
5. FGFR3 (Fibroblast growth factor receptor 3) acts on ATF3 [HPRD, PhosphoPoint, SPIKE; PMID 16169070]
6. Signalling regulators without a cited paper, each activates ATF3: PRKAB1 [Wang]
7. ATF4 (Cyclic AMP-dependent transcription factor ATF-4) induces transcription of ATF3 [ExTRI, FANTOM4, GOA, HOCOMOCO, JASPAR, ReMap, TRRUST, DoRothEA confidence A; PMID 10085237, 16246168, 16989641, 17042743, 21801305, 22819556, 23269699, 25681212]
8. ATF3 (Cyclic AMP-dependent transcription factor ATF-3) represses transcription of ATF3 [ExTRI, FANTOM4, NTNU.Curated, DoRothEA confidence D; PMID 10748147, 10979959, 16989641, 18719024, 19233874, 22989952]
9. ATF2 (Cyclic AMP-dependent transcription factor ATF-2) induces transcription of ATF3 [DoRothEA-A, ExTRI, GEREDB, HTRI, HTRIdb, IntAct, NTNU.Curated, RegNetwork, TRED, TRRUST, DoRothEA confidence A; PMID 10979959, 12833146, 18719024, 20581861, 8576171]
10. EGR1 (Early growth response protein 1) induces transcription of ATF3 [ARACNe-GTEx, DoRothEA-A, ExTRI, FANTOM4, HTRI, HTRIdb, NTNU.Curated, PAZAR, TRRUST, DoRothEA confidence A; PMID 16079301, 16489044, 17764926, 18719024, 21205742]
11. JUN (Transcription factor Jun) induces transcription of ATF3 [ARACNe-GTEx, ENCODE-proximal, ExTRI, GEREDB, JASPAR, ReMap, RegNetwork, TRED, TRRUST, DoRothEA confidence A; PMID 10979959, 14667575, 21304988, 22870894, 8576171]
12. TP53 (Cellular tumor antigen p53) induces transcription of ATF3 [DoRothEA-A, DoRothEA-reviews, ExTRI, FANTOM4, HTRI, HTRIdb, PAZAR, ReMap, RegNetwork, TRED, TRRUST, DoRothEA confidence A; PMID 12372430, 12386811, 17108111, 21394211, 21927023]
13. CREB1 (Cyclic AMP-responsive element-binding protein 1) induces transcription of ATF3 [ExTRI, GEREDB, NTNU.Curated, RegNetwork, TRED, DoRothEA confidence D; PMID 18719024, 22607375]
14. JDP2 (Jun dimerization protein 2) represses transcription of ATF3 [ExTRI, NTNU.Curated, TRRUST, DoRothEA confidence D; PMID 19233874, 22989952]
15. NFE2L2 (Nuclear factor erythroid 2-related factor 2) induces transcription of ATF3 [ExTRI, NTNU.Curated; PMID 19864258, 24509533]
16. AR (Androgen receptor) regulates transcription of ATF3 [HTRIdb; PMID 20610535]
17. CEBPB (CCAAT/enhancer-binding protein beta) induces transcription of ATF3 [ENCODE-proximal, ExTRI, FANTOM4, NTNU.Curated, DoRothEA confidence D; PMID 16989641]
18. CEBPG (CCAAT/enhancer-binding protein gamma) induces transcription of ATF3 [ExTRI, NTNU.Curated; PMID 20581861]
19. FOXP3 (Forkhead box protein P3) regulates transcription of ATF3 [HTRIdb; PMID 20554955]
20. KLF4 (Krueppel-like factor 4) induces transcription of ATF3 [ARACNe-GTEx, ExTRI, NTNU.Curated, TRRUST, DoRothEA confidence A; PMID 21205742]
21. KLF6 (Krueppel-like factor 6) induces transcription of ATF3 [ARACNe-GTEx, DoRothEA-A, ExTRI, GOA, SIGNOR, TRRUST, DoRothEA confidence A; PMID 18755691]
22. MEF2A (Myocyte-specific enhancer factor 2A) induces transcription of ATF3 [ExTRI, JASPAR, NTNU.Curated, ReMap, DoRothEA confidence C; PMID 17108111]
23. MEF2D (Myocyte-specific enhancer factor 2D) induces transcription of ATF3 [JASPAR, TRRUST, DoRothEA confidence A; PMID 17108111]
24. MYC (Myc proto-oncogene protein) induces transcription of ATF3 [TRRUST, DoRothEA confidence D; PMID 21384303]
25. NANOG (Homeobox protein NANOG) induces transcription of ATF3 [NTNU.Curated; PMID 22378194]
26. NFATC3 (Nuclear factor of activated T-cells, cytoplasmic 3) induces transcription of ATF3 [ExTRI, NTNU.Curated; PMID 22446101]
27. NFKB1 (Nuclear factor NF-kappa-B p105 subunit) induces transcription of ATF3 [ReMap, RegNetwork, TRED, TRRUST, DoRothEA confidence A; PMID 24100018]
28. SP3 (Transcription factor Sp3) induces transcription of ATF3 [ExTRI, GEREDB, NTNU.Curated; PMID 17764926]
29. TP73 (Tumor protein p73) regulates transcription of ATF3 [HTRIdb; PMID 21245298]
30. Transcription factors without a cited paper, each regulates transcription of ATF3: FOXL2 [TFe, DoRothEA confidence A]
31. hsa-miR-494-3p targets the mRNA of ATF3 [miRTarBase; PMID 23160513, 31930399]
32. hsa-miR-27a targets the mRNA of ATF3 [miRTarBase; PMID 33230462]
33. Binding partners, no direction known: ATF3 [HPRD, IntAct, Lit-BM-17; PMID 8152431, 18255255, 23661758]; ATF4 [BioGRID, DIP, HINT, IntAct, Lit-BM-17, SPIKE; PMID 19164757, 20102225, 23661758, 16189514]; BATF3 [HINT, HPRD, IntAct, SPIKE; PMID 20102225, 12805554, 20211142, 23661758]; CEBPG [HINT, IntAct, SPIKE; PMID 20102225, 20211142, 23661758, 16189514]; DDIT3 [HINT, HPRD, IntAct, Lit-BM-17, SPIKE; PMID 20102225, 29997244, 31467278, 33961781, 37398436, 8622660, 20211142, 23661758, 27107012, 32814053, 16189514]; DDIT3 [HINT, HPRD, IntAct, Lit-BM-17, SPIKE; PMID 20102225, 29997244, 31467278, 33961781, 37398436, 8622660, 20211142, 23661758, 27107012, 32814053, 16189514]; ID2 [Cui2007, Wang]; IGSF21 [HPRD, SPIKE; PMID 16169070, 17145710]; JUNB [HINT, IntAct, SPIKE; PMID 20102225, 30833792, 33961781, 23661758, 16189514]; JUND [HINT, HPRD; PMID 20102225, 30833792, 8152431]; LRIF1 [HPRD, SPIKE; PMID 16169070]; NFKB1 [HPRD, InnateDB; PMID 7692236]; NUF2 [HPRD, SPIKE; PMID 16169070]; RELA [IntAct, SPIKE; PMID 16291753, 17145710]; SMAD3 [Cui2007, HPRD, NetPath, SPIKE, Wang; PMID 12718878, 16189514]

Intercellular roles and location: intracellular
NetPath pathways: Inhibitor of differentiation (ID); Transforming growth factor beta (TGF-beta) receptor